LINC00290 (Homo sapiens): relations recorded in Comparative Toxicogenomics Database

LINC00290 is affected by sodium arsenite [PMID 25879800].